EC 2.7.1.188: 2-epi-5-epi-valiolone 7-kinase

Class: Transferases (EC 2.-.-.-) > Transferring phosphorus-containing groups (EC 2.7.-.-) > Phosphotransferases with an alcohol group as acceptor (EC 2.7.1.-)
Reaction catalysed:
- 2-epi-5-epi-valiolone + ATP = 2-epi-5-epi-valiolone 7-phosphate + ADP + H(+)
Rhea reactions: 2-epi-5-epi-valiolone + ATP = 2-epi-5-epi-valiolone 7-phosphate + ADP + H(+) (RHEA:44364)
Comments:
- The enzyme, characterized from the bacterium Actinoplanes sp. SE50/110, is involved in the biosynthesis of the oligosaccharide acarbose.

Swiss-Prot proteins (1 in 1 organisms):
- Actinoplanes sp. (strain ATCC 31044 / CBS 674.73 / SE50/110): acbM (Q8RIS8)
